Ortholog: vacuolar protein-sorting-associated protein 4
KEGG ortholog K12196
Symbol: VPS4

Pathways:
Viral life cycle - HIV-1 (map03250)
Virion - Hepatitis viruses (map03272)
Endocytosis (map04144)
Necroptosis (map04217)

Diseases:
CIMDAG syndrome (H02548)

Functional classification:
KEGG Orthology (KO) > Brite Hierarchies > Protein families: genetic information processing > Membrane trafficking
KEGG Orthology (KO) > Brite Hierarchies > Protein families: genetic information processing > DNA repair and recombination proteins
Membrane trafficking > Endosome - Lysosome transport > Endosomal sorting complexes required for transport (ESCRT) > ESCRT-III complex
DNA repair and recombination proteins > Eukaryotic type > Check point factors > Other check point factors

Genes in model organisms:
Homo sapiens (human): VPS4A, VPS4B
Mus musculus (house mouse): Vps4a, Vps4b
Drosophila melanogaster (fruit fly): Vps4
Caenorhabditis elegans (nematode): vps-4
Saccharomyces cerevisiae (budding yeast): VPS4
Arabidopsis thaliana (thale cress): AT1G08270, SKD1
Rattus norvegicus (rat): Vps4a, Vps4b
Danio rerio (zebrafish): vps4b, vps4a
Schizosaccharomyces pombe (fission yeast): vps4
Oryza sativa japonica (Japanese rice): 107275709, 4325480, 4328374

References:
Scheuring S et al. Mammalian cells express two VPS4 proteins both of which are involved in intracellular protein trafficking. J Mol Biol 312:469-80 (2001) doi:10.1006/jmbi.2001.4917
